# 3alpha,7alpha,12alpha-trihydroxy-5beta-cholanoyl-CoA:propanoyl-CoA C-acyltransferase
KEGG reaction R03719
Also called: choloyl-CoA:propanoyl-CoA C-acyltransferase

## Equation
Propanoyl-CoA + Choloyl-CoA <=> CoA + 3alpha,7alpha,12alpha-Trihydroxy-5beta-24-oxocholestanoyl-CoA

## Compounds
  CoA (C00010, C21H36N7O16P3S)
  Propanoyl-CoA (C00100, C24H40N7O17P3S)
  Choloyl-CoA (C01794, C45H74N7O20P3S)
  3alpha,7alpha,12alpha-Trihydroxy-5beta-24-oxocholestanoyl-CoA (C05467, C48H78N7O21P3S)

## Substrate-product pairs
  CoA / Choloyl-CoA (RC00004)
  Propanoyl-CoA / 3alpha,7alpha,12alpha-Trihydroxy-5beta-24-oxocholestanoyl-CoA (RC00405)
  Choloyl-CoA / 3alpha,7alpha,12alpha-Trihydroxy-5beta-24-oxocholestanoyl-CoA (RC02725)

## Pathways
  Primary bile acid biosynthesis (map00120)
  Metabolic pathways (map01100)

## Modules
  Bile acid biosynthesis, cholesterol => cholate/chenodeoxycholate (M00104)
  beta-Oxidation, peroxisome, tri/dihydroxycholestanoyl-CoA => choloyl/chenodeoxycholoyl-CoA (M00862)

## Enzymes
  propanoyl-CoA C-acyltransferase (EC 2.3.1.176)

## Orthologs
  sterol carrier protein 2 (SCP2, SCPX, K08764): human SCP2

## Cross-references
  RHEA: 16868
